A KEGG ortholog group

## Reactions catalysed
* Acetyl-CoA + D-Phenylalanine <=> CoA + N-Acetyl-D-phenylalanine (R03903)

## Pathways
* D-Amino acid metabolism (map00470)
* Metabolic pathways (map01100)

## Functional classification
* Enzymes > 2. Transferases > 2.3  Acyltransferases > 2.3.1  Transferring groups other than aminoacyl groups > 2.3.1.36  this ortholog

The ortholog described above: D-amino-acid N-acetyltransferase
KEGG ortholog K18852
Symbol: HPA3
EC: 2.3.1.36

## Genes in model organisms
* Saccharomyces cerevisiae (budding yeast): HPA3, HPA2

## Cross-references
* COG: COG1670
* GO: 0047812

## References
* Yow GY et al. D-amino acid N-acetyltransferase of Saccharomyces cerevisiae: a close homologue of histone acetyltransferase Hpa2p acting exclusively on free D-amino acids. Arch Microbiol 182:396-403 (2004) doi:10.1007/s00203-004-0724-y
